MNXR170362: reaction in the MetaNetX namespace

Reaction: [LarE protein]-S-[1-(5-O-phosphono-beta-D-ribofuranosyl)-5-(sulfanylcarbonyl)pyridinium-3-carbonyl]-L-cysteine = [LarE protein]-dehydroalanine + pyridinium-3,5-bisthiocarboxylate mononucleotide
Not balanced or not checked.

The same reaction in each source database:
- Rhea 54780: [LarE protein]-S-[1-(5-O-phosphono-beta-D-ribofuranosyl)-5-(sulfanylcarbonyl)pyridinium-3-carbonyl]-L-cysteine = pyridinium-3,5-bisthiocarboxylate mononucleotide + [LarE protein]-dehydroalanine + H(+)
